# 2-amino-3-ketobutyrate coenzyme A ligase, mitochondrial (Uncharacterized protein, CELE_T25B9.1, UniProt Q22768)

Organism: not recorded

## Reactions catalysed
Acetyl-CoA + Glycine => L-2-Amino-3-oxobutanoic acid + Coenzyme A